ELF4 (E74 like ETS transcription factor 4)
Homo sapiens, CollecTRI2

Regulator class: DNA-binding transcription factor
Content: signed links from curated resources and from text mining of abstracts (ExTRI2); counts in brackets are statements of an increase or a decrease

Activated targets (34):
- CDK4 (cyclin dependent kinase 4): ExTRI2; PMID 21350194
- CDX2 (caudal type homeobox 2): ExTRI2; PMID 35674868
- CSF2 (colony stimulating factor 2): ExTRI2, GEREDB (3 up, 0 down); PMID 17213815, 15907486, 8895518
- CXCL8 (C-X-C motif chemokine ligand 8): ExTRI2, TRRUST, GOA, SIGNOR, CytReg (13 up, 4 down); PMID 14625302, 12438253, 17213815, 25081543
- DEFB4A (defensin beta 4A): ExTRI2 (7 up, 0 down); PMID 15013761, 15286431, 27040637, 25081543
- DEFB4B (defensin beta 4B): ExTRI2; PMID 15907486, 16904644
- DLX3 (distal-less homeobox 3): ExTRI2; PMID 26921333
- FBXO7 (F-box protein 7): ExTRI2; PMID 33774278
- FGFR4 (fibroblast growth factor receptor 4): ExTRI2 (2 up, 0 down); PMID 36923538
- FUT9 (fucosyltransferase 9): ExTRI2 (3 up, 0 down); PMID 37674363
- HBD (hemoglobin subunit delta): TRRUST; PMID 15286431
- HRK (harakiri, BCL2 interacting protein): ExTRI2; PMID 26921333
- IFNA1 (interferon alpha 1): ExTRI2; PMID 27426928
- IFNA2 (interferon alpha 2): CytReg (2 up, 0 down); PMID 24185615
- IFNA8 (interferon alpha 8): CytReg; PMID 24185615
- IFNB1 (interferon beta 1): ExTRI2, CytReg (2 up, 3 down); PMID 24185615, 30890658, 27426928
- IFNL3 (interferon lambda 3): CytReg; PMID 24185615
- IL17A (interleukin 17A): ExTRI2; PMID 24259505
- IL1RN (interleukin 1 receptor antagonist): ExTRI2 (8 up, 0 down); PMID 38022496, 34326534
- IL3 (interleukin 3): ExTRI2 (3 up, 0 down); PMID 10207087, 15907486, 17213815, 8895518
- ISG15 (ISG15 ubiquitin like modifier): ExTRI2; PMID 29124042
- KLF2 (KLF transcription factor 2): ExTRI2; PMID 19412182
- KLF4 (KLF transcription factor 4): ExTRI2; PMID 19412182
- LYZ (lysozyme): ExTRI2, SIGNOR, GEREDB (14 up, 0 down); PMID 14976184, 12151102, 15013761, 15504356, 15907486, 25081543, 16904644
- MDM2 (MDM2 proto-oncogene): ExTRI2, SIGNOR, GEREDB, NTNU Curated (10 up, 0 down); PMID 19380490, 23393136, 20805247, 25081543
- MIR221 (microRNA 221): ExTRI2 (2 up, 0 down); PMID 30089112
- NPM1 (nucleophosmin 1): ExTRI2 (2 up, 0 down); PMID 23393136
- PPARG (peroxisome proliferator activated receptor gamma): ExTRI2 (6 up, 0 down); PMID 22307523, 23700553
- PPBP (pro-platelet basic protein): ExTRI2 (3 up, 0 down); PMID 30898878
- PRF1 (perforin 1): ExTRI2, GEREDB (2 up, 0 down); PMID 15013761, 17213815, 16904644, 27040637
- SOX2 (SRY-box transcription factor 2): ExTRI2; PMID 23217424
- SRC (SRC proto-oncogene, non-receptor tyrosine kinase): ExTRI2 (2 up, 0 down); PMID 36923538, 35862252
- TERT (telomerase reverse transcriptase): ExTRI2 (5 up, 0 down); PMID 32170761
- VEGFA (vascular endothelial growth factor A): ExTRI2; PMID 27040637

Repressed targets (25):
- LCN2 (lipocalin 2): ExTRI2; PMID 34326534
- NFIX (nuclear factor I X): ExTRI2; PMID 21898684
- TREM1 (triggering receptor expressed on myeloid cells 1): ExTRI2; PMID 34326534
- MSX2 (msh homeobox 2): ExTRI2; PMID 17167770
- MAB21L1 (mab-21 like 1): ExTRI2, NTNU Curated (1 up, 1 down); PMID 21465527, 17167770
- BGLAP (bone gamma-carboxyglutamate protein): ExTRI2; PMID 17167770
- DLX5 (distal-less homeobox 5): ExTRI2, GEREDB (0 up, 2 down); PMID 17167770
- TRNT1 (tRNA nucleotidyl transferase 1): ExTRI2; PMID 19704602
- MMP2 (matrix metallopeptidase 2): ExTRI2; PMID 12438253
- PRRX1 (paired related homeobox 1): ExTRI2; PMID 21898684
- MMP9 (matrix metallopeptidase 9): ExTRI2, TRRUST (0 up, 3 down); PMID 12438253
- PARP1 (poly(ADP-ribose) polymerase 1): ExTRI2; PMID 34658346
- TMPRSS11D (transmembrane serine protease 11D): ExTRI2; PMID 35563234
- HMGA2 (high mobility group AT-hook 2): ExTRI2; PMID 21898684
- CCN4 (cellular communication network factor 4): ExTRI2; PMID 21898684
- PRKG2 (protein kinase cGMP-dependent 2): ExTRI2; PMID 21898684
- GPT (glutamic--pyruvic transaminase): ExTRI2; PMID 35563234
- TGFB3 (transforming growth factor beta 3): ExTRI2; PMID 21898684
- CDKN2D (cyclin dependent kinase inhibitor 2D): ExTRI2; PMID 19380490
- TP53 (tumor protein p53): ExTRI2, TRRUST (0 up, 5 down); PMID 20805247, 25081543, 20814243
- PTGS2 (prostaglandin-endoperoxide synthase 2): ExTRI2; PMID 21898684
- CASP8 (caspase 8): ExTRI2; PMID 34658346
- S100A8 (S100 calcium binding protein A8): ExTRI2; PMID 34326534
- CDKN2A (cyclin dependent kinase inhibitor 2A): ExTRI2 (0 up, 4 down); PMID 20814243, 19380490
- RUNX2 (RUNX family transcription factor 2): ExTRI2; PMID 17167770, 21465527

Targets with no sign in the literature, given a positive sign by the database's default rules (10):
- PLA2G6 (phospholipase A2 group VI): ExTRI2; PMID 35862252
- MYOG (myogenin): TFactS
- TNK2 (tyrosine kinase non receptor 2): ExTRI2; PMID 35862252
- PTK2B (protein tyrosine kinase 2 beta): ExTRI2; PMID 35862252
- LRP1 (LDL receptor related protein 1): ExTRI2; PMID 35862252
- ABCA7 (ATP binding cassette subfamily A member 7): ExTRI2; PMID 35862252
- PITPNM2 (phosphatidylinositol transfer protein membrane associated 2): ExTRI2; PMID 35862252
- CKM (creatine kinase, M-type): TFactS
- CTNNB1 (catenin beta 1): ExTRI2; PMID 33334065
- APOE (apolipoprotein E): ExTRI2; PMID 35862252
